Ortholog: potassium voltage-gated channel Shaker-related subfamily A member 4
KEGG ortholog K04877
Symbol: KCNA4, KV1.4

[Pathways]
IgSF CAM signaling (map04517)
Cortisol synthesis and secretion (map04927)
Cushing syndrome (map04934)

[Diseases]
Microcephaly syndrome (H02132)

[Functional classification]
KEGG Orthology (KO) > Brite Hierarchies > Protein families: signaling and cellular processes > Ion channels
Ion channels > Voltage-gated cation channels > Potassium channel, voltage-gated (Kv)

[Genes in model organisms]
Homo sapiens (human): KCNA4
Mus musculus (house mouse): Kcna4
Rattus norvegicus (rat): Kcna4
Danio rerio (zebrafish): kcna4

[Cross-references]
GO: 0005249
TC: 1.A.1.2

[References]
Granados-Fuentes D et al. I(A) channels encoded by Kv1.4 and Kv4.2 regulate neuronal firing in the suprachiasmatic nucleus and circadian rhythms in locomotor activity. J Neurosci 32:10045-52 (2012) doi:10.1523/JNEUROSCI.0174-12.2012
Philipson LH et al. Sequence of a human fetal skeletal muscle potassium channel cDNA related to RCK4. Nucleic Acids Res 18:7160 (1990) PMID:2263489
